Caption: ADA deficiency leads to an accumulation of adenosine (A) and deoxyadenosine (B) – different mechanisms are proposed for the increased concentration of each metabolic substrate. (A) An increase in extracellular adenosine concentration leads to an increase in intracellular cyclic AMP (cAMP) caused by increased A2A receptor activation. cAMP is proposed to mediate lymphotoxic effects by disrupting TCR signaling and inhibiting the immune response to a stimulus. (B) Extracellular accumulation of 2′deoxyadenosine increases the intracellular concentration of 2′deoxyadenosine via diffusion down its concentration gradient. 2′deoxyadenosine inhibits SAH hydrolase and plays a role in apoptosis, by activating the p53 pathway. Alternatively, 2′deoxyadenosine can undergo conversion to dATP. dATP inhibits ribonucleotide reductase and also plays a role in apoptosis.
Paper: Adenosine Deaminase Deficiency – More Than Just an Immunodeficiency. Kathryn V. Whitmore, et al. Front Immunol. 2016;7:314. PMC4985714, F4
Pathway figure: ADA deficiency leads to an accumulation of adenosine (A) and deoxyadenosine (B) – different mechanisms are proposed for the increased concentration of each metabolic substrate
